ACAN (aggrecan)
Signalling relations curated in SPIKE. Organism: Homo sapiens.

- Interacts with: FBLN2 (IP) [PMID 16713569]; FBLN1 (IP) [PMID 16713569]